Methyl-coenzyme M reduction in Methanothermobacter thermautotrophicus (strain ATCC 29096 / DSM 1053 / JCM 10044 / NBRC 100330 / Delta H) (Methanobacterium thermoautotrophicum)

Class: One-carbon metabolism

Sub-pathway: methane from methyl-coenzyme M
Step 1 of 1: Methyl-coenzyme M reductase subunit alpha, gene mcrA (MTH_1164), UniProt O27232, EC 2.8.4.1
  coenzyme B + methyl-coenzyme M => coenzyme M-coenzyme B heterodisulfide + methane [RHEA:12532] PMID:2269306, PMID:3122735
  Cofactors: coenzyme F430
  Location: Cytoplasm
  Function: Component of the methyl-coenzyme M reductase (MCR) I that catalyzes the reductive cleavage of methyl-coenzyme M (CoM-S-CH3 or 2-(methylthio)ethanesulfonate) using coenzyme B (CoB or 7-mercaptoheptanoylthreonine phosphate) as reductant which results in the production of methane and the mixed heterodisulfide of CoB and CoM (CoM-S-S-CoB). This is the final step in methanogenesis.
  Evidence for the pathway: curator inference (PMID:2269306)
Step 1 of 1: Methyl-coenzyme M reductase I subunit beta, gene mcrB (MTH_1168), UniProt O27236, EC 2.8.4.1
  coenzyme B + methyl-coenzyme M => coenzyme M-coenzyme B heterodisulfide + methane [RHEA:12532] PMID:2269306, PMID:3122735
  Cofactors: coenzyme F430
  Location: Cytoplasm
  Function: Component of the methyl-coenzyme M reductase (MCR) I that catalyzes the reductive cleavage of methyl-coenzyme M (CoM-S-CH3 or 2-(methylthio)ethanesulfonate) using coenzyme B (CoB or 7-mercaptoheptanoylthreonine phosphate) as reductant which results in the production of methane and the mixed heterodisulfide of CoB and CoM (CoM-S-S-CoB). This is the final step in methanogenesis.
  Evidence for the pathway: curator inference (PMID:2269306)
Step 1 of 1: Methyl-coenzyme M reductase I subunit gamma, gene mcrG (MTH_1165), UniProt O27233, EC 2.8.4.1
  coenzyme B + methyl-coenzyme M => coenzyme M-coenzyme B heterodisulfide + methane [RHEA:12532] PMID:2269306, PMID:3122735
  Cofactors: coenzyme F430
  Location: Cytoplasm
  Function: Component of the methyl-coenzyme M reductase (MCR) I that catalyzes the reductive cleavage of methyl-coenzyme M (CoM-S-CH3 or 2-(methylthio)ethanesulfonate) using coenzyme B (CoB or 7-mercaptoheptanoylthreonine phosphate) as reductant which results in the production of methane and the mixed heterodisulfide of CoB and CoM (CoM-S-S-CoB). This is the final step in methanogenesis.
  Evidence for the pathway: curator inference (PMID:2269306)
Step 1 of 1: Methyl-coenzyme M reductase II subunit alpha, gene mrtA (MTH_1129), UniProt P21110, EC 2.8.4.1
  coenzyme B + methyl-coenzyme M => coenzyme M-coenzyme B heterodisulfide + methane [RHEA:12532] PMID:2269306
  Cofactors: coenzyme F430
  Function: Component of the methyl-coenzyme M reductase (MCR) I that catalyzes the reductive cleavage of methyl-coenzyme M (CoM-S-CH3 or 2-(methylthio)ethanesulfonate) using coenzyme B (CoB or 7-mercaptoheptanoylthreonine phosphate) as reductant which results in the production of methane and the mixed heterodisulfide of CoB and CoM (CoM-S-S-CoB). This is the final step in methanogenesis.
  Evidence for the pathway: curator inference (PMID:2269306)
Step 1 of 1: Methyl-coenzyme M reductase II subunit beta, gene mrtB (MTH_1132), UniProt P21111, EC 2.8.4.1
  coenzyme B + methyl-coenzyme M => coenzyme M-coenzyme B heterodisulfide + methane [RHEA:12532] PMID:2269306
  Cofactors: coenzyme F430
  Function: Component of the methyl-coenzyme M reductase (MCR) I that catalyzes the reductive cleavage of methyl-coenzyme M (CoM-S-CH3 or 2-(methylthio)ethanesulfonate) using coenzyme B (CoB or 7-mercaptoheptanoylthreonine phosphate) as reductant which results in the production of methane and the mixed heterodisulfide of CoB and CoM (CoM-S-S-CoB). This is the final step in methanogenesis.
  Evidence for the pathway: curator inference (PMID:2269306)
Step 1 of 1: Methyl-coenzyme M reductase II subunit gamma, gene mrtG (MTH_1130), UniProt P21112, EC 2.8.4.1
  coenzyme B + methyl-coenzyme M => coenzyme M-coenzyme B heterodisulfide + methane [RHEA:12532] PMID:2269306
  Cofactors: coenzyme F430
  Evidence for the pathway: curator inference (PMID:2269306)
